Pathway: anthocyanin biosynthesis
Organism: Perilla frutescens (Beefsteak mint) (Perilla ocymoides)

Class: Pigment biosynthesis

Member: Leucoanthocyanidin dioxygenase, gene ANS, UniProt O04274, EC 1.14.20.4
  a (2R,3S,4S)-leucoanthocyanidin + 2-oxoglutarate + O2 = a 4-H-anthocyanidin with a 3-hydroxy group + succinate + CO2 + 2 H2O [RHEA:54432] PMID:10074715
  Cofactors: Fe cation, L-ascorbate
  Function: Oxidation of leucoanthocyanidins into anthocyanidins.
Member: Anthocyanidin 3-O-glucoside 5-O-glucosyltransferase 1, gene PF3R4, UniProt Q9ZR27, EC 2.4.1.298
  an anthocyanidin 3-O-beta-D-glucoside + UDP-alpha-D-glucose = an anthocyanidin 3,5-di-O-beta-D-glucoside + UDP + 2 H(+) [RHEA:35423] PMID:10066805
  Evidence for the pathway: experimental (PMID:10066805)
Member: Anthocyanidin 3-O-glucoside 5-O-glucosyltransferase 2, gene PF3R6, UniProt Q9ZR26, EC 2.4.1.298
  an anthocyanidin 3-O-beta-D-glucoside + UDP-alpha-D-glucose = an anthocyanidin 3,5-di-O-beta-D-glucoside + UDP + 2 H(+) [RHEA:35423]
  Function: Catalyzes the glucosylation at the O-5 position of anthocyanidin 3-glucosides to form anthocyanidin 3,5-di-O-glucosides using UDP-glucose as sugar donor. Anthocyanidin 3,5-di-O-glucosides are molecules that are responsible for pigmentation. Also acts on anthocyanidin 3-O-(6-O-malonylglucoside). Much less active with hydroxycinnamoylglucose derivatives. No activity in the absence of the 3-O-glucoside group (By similarity).
Member: Anthocyanidin 3-O-glucoside 6''-O-acyltransferase, UniProt Q9MBC1, EC 2.3.1.215
  an anthocyanidin 3-O-beta-D-glucoside + (E)-4-coumaroyl-CoA = an anthocyanidin 3-O-[6-O-(4-hydroxycinnamoyl)-beta-D-glucoside] + CoA + H(+) [RHEA:35411] PMID:10845463
  Evidence for the pathway: experimental (PMID:10845463)
